Pathway: xylan degradation
Organism: Aspergillus japonicus

Class: Glycan degradation

Member: Probable exo-1,4-beta-xylosidase xlnD, gene xlnD, UniProt B6EY09, EC 3.2.1.37
  Hydrolysis of (1->4)-beta-D-xylans, to remove successive D-xylose residues from the non-reducing termini.
  Location: Secreted
  Function: Xylan 1,4-beta-xylosidase involved in the hydrolysis of xylan, a major structural heterogeneous polysaccharide found in plant biomass representing the second most abundant polysaccharide in the biosphere, after cellulose.
